(Gal)4 (GalNAc)1 (GlcNAc)3 (Neu5Ac)1 (S)2
KEGG glycan G04088

[Properties]
* Mass: 1930.8
* Composition: (Gal)4 (GalNAc)1 (GlcNAc)3 (Neu5Ac)1 (S)2

[Cross-references]
* CCSD
* GlyTouCan: G46382BV
* JCGGDB: JCGG-STR010688
